MNXR130795: reaction in the MetaNetX namespace

Reaction: coumarin 120 (MNXM16857) + t-Butyloxycarbonyl-Val-Leu-Lys (MNXM169203) = t-Butyloxycarbonyl-Val-Leu-Lys-7-Amino-4-methylcoumarin (MNXM169204) + H2O (WATER)
Not balanced or not checked.
Compounds:
- coumarin 120 (MNXM16857; chebi:51771), C10H9NO2, charge 0, SMILES CC1=CC(=O)OC2=CC(N)=CC=C12
- t-Butyloxycarbonyl-Val-Leu-Lys (MNXM169203; sabiorkM:26990)
- t-Butyloxycarbonyl-Val-Leu-Lys-7-Amino-4-methylcoumarin (MNXM169204; sabiorkM:26991)
- H2O (WATER; mnx:WATER), H2O, charge 0, SMILES [H]O[H]
EC numbers: 3.4.22

The same reaction in each source database:
- SABIO-RK 11786: H2O + t-Butyloxycarbonyl-Val-Leu-Lys-7-Amino-4-methylcoumarin = NH2Mec + t-Butyloxycarbonyl-Val-Leu-Lys
